Pathway figure: Biosynthetic pathway of the ADHBA moiety of platensimycin and platencin
Paper: Nutritional control of antibiotic production by Streptomyces platensis MA7327: importance of L-aspartic acid. Maria Falzone, et al. J Antibiot (Tokyo). ;70(7):828-831. PMC5642980, F3
Automatic matches of the figure's words to Homo sapiens gene names (unchecked): OFCC1

Caption: Biosynthetic pathway of the ADHBA moiety of platensimycin and platencin. Shows aspartate-4-semialdehyde formation from the citric acid cycle and its conversion to ADHBA. Ptm refers to genes found in the platensimycin gene cluster (adapted from references –).
